DeoR regulon
Serratia proteamaculans 568, RegPrecise 3

Biological process: Deoxyribonucleoside utilization
Regulator family: DeoR
Regulator locus tag: Spro_1631
Regulog: DeoR - Enterobacteriales
Regulator type: Transcription factor
Regulation mode: repressor
Size: 2 genes in 1 operons
Method: comparative genomics reconstruction; positions are relative to the first gene's start codon

Regulated operons:
Operon deoC2-deoR
  Sites: TGTTACTTAAATAACA at -165 (score 4.8); TGTTATTATTCTAACA at -59 (score 5.5)
  deoC2 (Spro_1632): deoxyribose-phosphate aldolase
  deoR (Spro_1631): transcriptional repressor for deoxyribose operon
